ZBTB2 (Homo sapiens): relations recorded in Comparative Toxicogenomics Database

ZBTB2 is affected by 2,2',4,4'-Tetrabromodiphenyl ether [PMID 19095052]; 4-phenylbutyric acid [PMID 14583596]; Lactic Acid [PMID 30851411]; N(alpha)-methyl-L-tryptophan [PMID 31054353]; Resveratrol [PMID 26667767]; Silver [PMID 26014281, 28959546]; Zinc deficiency [PMID 18593933]; acrylamide [PMID 28959563, 32763439]; all-trans-retinoic acid [PMID 33167477]; aristolochic acid A [PMID 33212167]; benzo[a]pyrene diol epoxide I [PMID 19150397]; caffeine [PMID 35688186]; copper(II) sulfate [PMID 19549813]; cyclosporin A [PMID 20106945]; dicrotophos [PMID 28302478]; doxorubicin [PMID 29803840]; formaldehyde [PMID 20655997, 23649840]; hydrogen peroxide [PMID 20044591]; leflunomide [PMID 28988120]; lipopolysaccharide [PMID 26667767]; perfluorononanoic acid [PMID 32588087]; phenobarbital [PMID 19159669]; quercetin [PMID 21632981]; rotenone [PMID 29955902]; silicon dioxide [PMID 25895662].
ZBTB2 is affected by sunitinib [PMID 31533062]; trichostatin A [PMID 15901671, 24935251]; urethane [PMID 28818685]; valproic acid [PMID 15901671, 24935251, 25979313].